yybP-ykoY - Chloroflexia
Chloroflexia, RegPrecise 3

Regulator family: RF00080
Regulator type: RNA regulatory element
Genomes: Herpetosiphon aurantiacus ATCC 23779 (2 genes); Chloroflexus aggregans DSM 9485 (1 genes); Roseiflexus castenholzii DSM 13941 (1 genes); Chloroflexus sp. Y-400-fl (1 genes)

Regulated gene orthologs, most conserved first:
- ykoY (Membrane protein TerC, possibly involved in tellurium resistance): 3 of 4 genomes (Haur_1705, Cagg_2919, Chy400_2382)
- ykoY2 (Membrane protein TerC, possibly involved in tellurium resistance): 1 of 4 genomes (Haur_0016)
- atcL (Calcium-transporting ATPase (EC 3.6.3.8)): 1 of 4 genomes (Rcas_0372)
